MNXR143001: 4-Amino-4-deoxy-L-arabinose modified core oligosaccharide lipid B (G. metallireducens, variant 1) exchange

Reaction: 4-Amino-4-deoxy-L-arabinose modified core oligosaccharide lipid B (G. metallireducens, variant 1) (MNXM147821) [side 1] = 4-Amino-4-deoxy-L-arabinose modified core oligosaccharide lipid B (G. metallireducens, variant 1) (MNXM147821) [side 2]
Mass and charge balanced. Transport between compartments.
Compounds:
- 4-Amino-4-deoxy-L-arabinose modified core oligosaccharide lipid B (G. metallireducens, variant 1) (MNXM147821; biggM:gm1lipb)

The same reaction in each source database:
- BiGG EX_gm1lipb_e (4-Amino-4-deoxy-L-arabinose modified core oligosaccharide lipid B (G. metallireducens, variant 1) exchange): 4-Amino-4-deoxy-L-arabinose modified core oligosaccharide lipid B (G. metallireducens, variant 1) [model boundary] = 4-Amino-4-deoxy-L-arabinose modified core oligosaccharide lipid B (G. metallireducens, variant 1) [extracellular]
